MNXR174713: monosaccharide-transporting ATPase

Reaction: H(+) [side 1] + ADP [side 1] + alpha-L-arabinofuranose [side 1] + phosphate [side 1] = ATP [side 1] + alpha-L-arabinofuranose [side 2] + H2O [side 1]
Mass and charge balanced. Transport between compartments.
Compounds:
- H(+) (MNXM1; mnx:PROTON), H, charge 1, SMILES [H+]
- ADP (MNXM40333; chebi:456216), C10H12N5O10P2, charge -3, SMILES NC1=NC=NC2=C1N=CN2[C@@H]1O[C@H](COP(=O)([O-])OP(=O)([O-])[O-])[C@@H](O)[C@H]1O
- alpha-L-arabinofuranose (MNXM735718; chebi:28772), C5H10O5, charge 0, SMILES OC[C@@H]1O[C@@H](O)[C@H](O)[C@H]1O
- phosphate (MNXM9; chebi:43474), HO4P, charge -2, SMILES [H]OP(=O)([O-])[O-]
- ATP (MNXM3; chebi:30616), C10H12N5O13P3, charge -4, SMILES NC1=NC=NC2=C1N=CN2[C@@H]1O[C@H](COP(=O)([O-])OP(=O)([O-])OP(=O)([O-])[O-])[C@@H](O)[C@H]1O
- H2O (WATER; mnx:WATER), H2O, charge 0, SMILES [H]O[H]
EC numbers: 3.6.3.17 (Transferred entry: 7.5.2.8)

The same reaction in each source database:
- ModelSEED rxn18391 (monosaccharide-transporting ATPase; 3.6.3.17-RXN.ce.metaexp.CPD-12045_CPD-12045; ATP phosphohydrolase (monosaccharide-importing)): H2O [inside] + ATP [inside] + alpha-L-Arabinose [outside] = ADP [inside] + Phosphate [inside] + H+ [inside] + alpha-L-Arabinose [inside]
